9-1-1-LIG1 complex
Homo sapiens, CORUM

The 9-1-1 complex can stimulate DNA ligase I.

Synonyms: LIG1-9-1-1 complex
Functions: cell cycle checkpoint signaling; nucleus; DNA repair; DNA damage response
Purification: anti tag coimmunoprecipitation
Reference: PMID 15871698

Subunits (4):
- HUS1 (HUS1 checkpoint clamp component): Checkpoint protein HUS1
- LIG1 (DNA ligase 1): DNA ligase 1
- RAD1 (RAD1 checkpoint DNA exonuclease): Cell cycle checkpoint protein RAD1
- RAD9A (RAD9 checkpoint clamp component A): Cell cycle checkpoint control protein RAD9A
